superpathway of pantothenate and coenzymeA biosynthesis

Organism: Arabidopsis thaliana
Source: AraCyc PMN 17

Identifier: PWY-4221ARA
Pathway class: Coenzyme A Biosynthesis
Sub-pathways: phosphopantothenate biosynthesis I; coenzyme A biosynthesis I (bacteria)
Linked pathways: β-alanine -> uracil degradation I (reductive) -> β-alanine biosynthesis II -> β-alanine biosynthesis I

Reactions in order:
[phosphopantothenate biosynthesis I]
1. a 5,10-methylenetetrahydrofolate + 3-methyl-2-oxobutanoate + H2O <=> 2-dehydropantoate + a tetrahydrofolate (EC 2.1.2.11; 3-CH3-2-OXOBUTANOATE-OH-CH3-XFER-RXN)
   enzyme: ketopantoate hydroxymethyltransferase, encoded by PANB2 (AT3G61530); evidence: PMID 14675432. Note: The Arabidopsis thaliana PANB2 gene was shown to complement the E. coli panB mutant Hfr3000 YA139 (deficient in ketopantoate hydroxymethyltransferase) as effectively as the wildtype E. coli panB gene [PMID 14675432].
   enzyme: ketopantoate hydroxymethyltransferase, encoded by PANB1 (AT2G46110); evidence: PMID 14675432. Note: The Arabidopsis thaliana PANB1 gene was shown to complement the E. coli panB mutant Hfr3000 YA139 (deficient in ketopantoate hydroxymethyltransferase) as effectively as the wildtype E. coli panB gene [PMID 14675432].
2. 2-dehydropantoate + NADPH + H+ => (R)-pantoate + NADP+ (EC 1.1.1.169; 2-DEHYDROPANTOATE-REDUCT-RXN)
   enzyme: 2-dehydropantoate 2-reductase, encoded by AT5G34780
3. β-alanine + (R)-pantoate + ATP => H+ + (R)-pantothenate + pyrophosphate + AMP (EC 6.3.2.1; PANTOATE-BETA-ALANINE-LIG-RXN)
   enzyme: pantoate:β-alanine ligase, encoded by PANC (AT5G48840); evidence: PMID 14675432. Note: The Arabidopsis thaliana PANC gene was shown to complement the E. coli panC mutant AT1371 (deficient in pantoate:β-alanine ligase) albeit slightly less effectively than the wildtype E. coli gene [PMID 14675432].
4. (R)-pantothenate + ATP => H+ + (R)-4'-phosphopantothenate + ADP (EC 2.7.1.33; PANTOTHENATE-KIN-RXN)
   enzyme: pantothenate kinase, encoded by AT4G32180, AT2G17320, AT4G35360, AT2G17340
   enzyme: pantothenate kinase 1, encoded by AtCoaA (AT1G60440)
[coenzyme A biosynthesis I (bacteria)]
5. (R)-4'-phosphopantothenate + L-cysteine + CTP => (R)-4'-phosphopantothenoyl-L-cysteine + pyrophosphate + CMP + H+ (EC 6.3.2.5; P-PANTOCYSLIG-RXN)
   enzyme: phosphopantothenate--cysteine ligase (CTP), encoded by AT5G02080
6. H+ + (R)-4'-phosphopantothenoyl-L-cysteine => 4'-phosphopantetheine + CO2 (EC 4.1.1.36; P-PANTOCYSDECARB-RXN)
   enzyme: phosphopantothenoylcysteine decarboxylase, encoded by AtCoaC (AT3G18030); evidence: PMID 12860978, 12614618. Note: The cDNA encoding the phosphopantothenoylcysteine decarboxylase (PPCDC) was isolated from Arabidopsis thaliana and recombinantly expressed in E. coli. The molecular function was shown to liberate carbon dioxide forming 4'-phosphopantetheine [PMID 12860978]. The enzyme has been crystallized and its reaction mechanism investigated [PMID 12614618].
   enzyme: phosphopantothenoylcysteine decarboxylase, encoded by AT1G48605
7. H+ + 4'-phosphopantetheine + ATP => 3'-dephospho-CoA + pyrophosphate (EC 2.7.7.3; PANTEPADENYLYLTRAN-RXN)
   enzyme: 4'-phosphopantetheine adenylyltransferase, encoded by AtCoaD (AT2G18250)
8. 3'-dephospho-CoA + ATP => coenzyme A + ADP + H+ (EC 2.7.1.24; DEPHOSPHOCOAKIN-RXN)
   enzyme: dephospho-CoA kinase, encoded by AtCoaE (AT2G27490)

Genes (15): PANB2, KPHMT1, AT5G34780, PANC, PANK2, AT2G17320, AT4G35360, AT2G17340, PANK1, AT5G02080, HAL3A, ATHAL3B, COAD, ATCOAE, COAB
